# (R)-6-hydroxynicotine oxidase
KEGG ortholog K19890
Symbol: 6-hdno
EC: 1.5.3.6

Reactions catalysed:
(R)-6-Hydroxynicotine + H2O + Oxygen <=> 6-Hydroxypseudooxynicotine + Hydrogen peroxide (R07170)
(R)-6-Hydroxynicotine + Oxygen <=> 5-(N-Methyl-4,5-dihydro-1H-pyrrol-2-yl)pyridin-2-ol + Hydrogen peroxide (R11050)
(R)-6-Hydroxynicotine + Oxygen <=> 5-(6-Hydroxypyridin-3-yl)-1-methyl-3,4-dihydro-2H-pyrrol-1-ium + Hydrogen peroxide (R13644)

Pathways:
Nicotinate and nicotinamide metabolism (map00760)
Metabolic pathways (map01100)
Microbial metabolism in diverse environments (map01120)

Modules:
Nicotine degradation, pyridine pathway, nicotine => 2,6-dihydroxypyridine/succinate semialdehyde (M00810)

Functional classification:
Enzymes > 1. Oxidoreductases > 1.5  Acting on the CH-NH group of donors > 1.5.3  With oxygen as acceptor > 1.5.3.6  (R)-6-hydroxynicotine oxidase

References:
Brandsch R et al. 6-Hydroxy-D-nicotine oxidase of Arthrobacter oxidans. Gene structure of the flavoenzyme and its relationship to 6-hydroxy-L-nicotine oxidase. Eur J Biochem 167:315-20 (1987) PMID:3622516
